Reaction: NADH + 2 Ferricytochrome b5 = 2 Ferrocytochrome b5 + NAD(+)
Not balanced or not checked.

The same reaction in each source database:
- BiGG: H+ + Nicotinamide adenine dinucleotide + 2 Ferrocytochrome b5 = Nicotinamide adenine dinucleotide - reduced + 2 Ferricytochrome b5

Names: NADH:ferricytochrome-b5 oxidoreductase

Source identifiers: BiGG FCYTOB5OXR_c, BiGG FCYTOB5OXR_m
MetaNetX MNXR157430
